FOXF1
Organism: Homo sapiens
Identifier: Q12946
Protein name: Forkhead box protein F1

Regulation collected from pathway and interaction resources:
FOXM1 (Forkhead box protein M1) acts on FOXF1 [SPIKE; PMID 15817462]
Signalling regulators without a cited paper, each activates FOXF1: CDK4 [PhosphoNetworks, Wang]
GLI2 (Transcription activator GLI2) induces transcription of FOXF1 [GEREDB, SIGNOR, TRRUST, DoRothEA confidence D; PMID 19049965, 19360354, 23034409]
FOXM1 (Forkhead box protein M1) induces transcription of FOXF1 [ExTRI, NTNU.Curated, TFe, DoRothEA confidence A; PMID 21199796]
HOXA13 (Homeobox protein Hox-A13) induces transcription of FOXF1 [ExTRI, NTNU.Curated; PMID 18483557]

Intercellular roles and location: intracellular